iSB619: Alternate Carbon Metabolism
Organism: Staphylococcus aureus subsp. aureus N315
2 reactions and 2 genes.

1. Mannitol-1-phosphate 5-dehydrogenase, EC 1.1.1.17
   D-Mannitol 1-phosphate + Nicotinamide adenine dinucleotide ⇌ D-Fructose 6-phosphate + H+ + Nicotinamide adenine dinucleotide - reduced  (cytosol)
   Genes: SA_RS11265
   Rhea 19664, 19663; KEGG R02703; MetaNetX MNXR101311

2. Phosphoglycerate dehydrogenase, EC 1.1.1.95
   3-Phospho-D-glycerate + Nicotinamide adenine dinucleotide → 3-Phosphohydroxypyruvate + H+ + Nicotinamide adenine dinucleotide - reduced  (cytosol)
   Genes: SA_RS08705
   Rhea 12644, 12643; KEGG R01513; MetaNetX MNXR102527

Genes: SA_RS11265, SA_RS08705